Pathway: L-leucine biosynthesis
Organism: Thermosynechococcus vestitus (strain NIES-2133 / IAM M-273 / BP-1)

Class: Amino-acid biosynthesis

Sub-pathway: L-leucine from 3-methyl-2-oxobutanoate
Step 1 of 4: 2-isopropylmalate synthase, gene leuA (tll1397), UniProt Q8DJ32, EC 2.3.3.13
  3-methyl-2-oxobutanoate + acetyl-CoA + H2O = (2S)-2-isopropylmalate + CoA + H(+) [RHEA:21524]
  Cofactors: Mn(2+)
  Location: Cytoplasm
  Evidence for the pathway: by sequence model
Step 2 of 4: 3-isopropylmalate dehydratase large subunit, gene leuC (tlr0909), UniProt Q8DKF0, EC 4.2.1.33
  (2R,3S)-3-isopropylmalate = (2S)-2-isopropylmalate [RHEA:32287]
  Cofactors: [4Fe-4S] cluster
  Evidence for the pathway: by sequence model
Step 3 of 4: 3-isopropylmalate dehydrogenase, gene leuB (tlr1600), UniProt P59029, EC 1.1.1.85
  (2R,3S)-3-isopropylmalate + NAD(+) = 4-methyl-2-oxopentanoate + CO2 + NADH [RHEA:32271]
  Cofactors: Mg(2+), Mn(2+)
  Location: Cytoplasm
  Evidence for the pathway: by sequence model
